One subsystem of OptFlux repository model iCyc792, a genome-scale metabolic model of an organism that the file does not name: 55 reactions and 46 genes.
The model file names no subsystems; reactions are grouped by the subsystem or pathway that their identifiers have in BiGG, VMH, KEGG or MetaCyc, so a group may be only a fragment of its pathway.

1. ATP:AMP phosphotransferase, EC 2.7.4.3
   ATP + AMP ⇌ 2 ADP  (cytosol)
   Genes: PCC7424_3722

2. 5'-nucleotidase (AMP), EC 3.1.3.5
   H2O + AMP → H+ + Phosphate + Adenosine  (cytosol)
   Genes: PCC7424_3593

3. Adenosine ribohydrolase, EC 3.2.2.1
   H2O + Adenosine → Adenine + D-Ribose  (cytosol)
   Genes: PCC7424_0624

4. AMP:pyrophosphate phosphoribosyltransferase, EC 2.4.2.7
   Adenine + PRPP → PPi + AMP  (cytosol)
   Genes: PCC7424_2613

5. Adenosine aminohydrolase, EC 3.5.4.4
   H2O + H+ + Adenosine → NH3 + Inosine  (cytosol)
   Genes: PCC7424_3819

6. ATP:nucleoside-diphosphate phosphatransferase, EC 2.7.4.6
   ATP + GDP ⇌ ADP + GTP  (cytosol)
   Genes: PCC7424_2870

7. GTP phosphohydrolase (vesicle-releasing), EC 3.6.5.3
   H2O + GTP → H+ + Phosphate + GDP  (cytosol)
   Genes: PCC7424_0049

8. Guanosine 5'-triphosphate pyrophosphohydrolase, EC 3.6.1.19
   H2O + GTP → H+ + PPi + GMP  (cytosol)
   Genes: PCC7424_0531

9. ATP:(d)GMP phosphotransferase, EC 2.7.4.8
   ATP + GMP → ADP + GDP  (cytosol)
   Genes: PCC7424_3426

10. 5'-nucleotidase (GMP), EC 3.1.3.5
   H2O + GMP → H+ + Phosphate + Guanosine  (cytosol)
   Genes: PCC7424_3593

11. Guanosine ribohydrolase, EC 3.2.2.1
   H2O + Guanosine → D-Ribose + Guanine  (cytosol)
   Genes: PCC7424_0624

12. GMP:pyrophosphate phosphoribosyltransferase, EC 2.4.2.7
   PRPP + Guanine → PPi + GMP  (cytosol)
   Genes: PCC7424_2613

13. ATP:GTP 3'-pyrophosphotransferase, EC 2.7.6.5
   ATP + GTP → AMP + Guanosine 5'-triphosphate,3'-diphosphate  (cytosol)
   Genes: PCC7424_4829

14. Guanosine 3'-diphosphate 5'-triphosphate 5'-phosphohydrolase, EC 3.6.1.11, 3.6.1.40
   H2O + Guanosine 5'-triphosphate,3'-diphosphate ⇌ H+ + Phosphate + Guanosine 3',5'-bis(diphosphate)  (cytosol)
   Genes: PCC7424_1160

15. Guanosine-3',5'-bis(diphosphate) 3'-pyrophosphohydrolase, EC 3.1.7.2
   H2O + Guanosine 3',5'-bis(diphosphate) → PPi + GDP  (cytosol)
   Genes: PCC7424_4829

16. ADPribose ribophosphohydrolase, EC 3.6.1.13
   H2O + ADPribose → 2 H+ + AMP + ribose-5-phosphate  (cytosol)
   Genes: PCC7424_0076 or PCC7424_5152

17. 5-Phosphoribosylamine:pyrophosphate phosphoribosyltransferase, EC 2.4.2.14
   H2O + L-Glutamine + PRPP → L-Glutamate + PPi + 5-Phosphoribosylamine  (cytosol)
   Genes: PCC7424_4318

18. 5-Phospho-D-ribosylamine:glycine ligase (ADP-forming), EC 6.3.4.13
   ATP + Glycine + 5-Phosphoribosylamine → H+ + ADP + Phosphate + GAR  (cytosol)
   Genes: PCC7424_1983

19. 10-Formyltetrahydrofolate:5'-phosphoribosylglycinamide, EC 2.1.2.2
   10-Formyltetrahydrofolate + GAR ⇌ H+ + Tetrahydrofolate + N-Formyl-GAR  (cytosol)
   Genes: PCC7424_0478

20. 10-Formyltetrahydrofolate:5'-phosphoribosyl-5-amino-4-, EC 2.1.2.3
   10-Formyltetrahydrofolate + AICAR ⇌ Tetrahydrofolate + FAICAR  (cytosol)
   Genes: PCC7424_3609

21. IMP 1,2-hydrolase (decyclizing), EC 3.5.4.10
   H2O + IMP ⇌ FAICAR  (cytosol)
   Genes: PCC7424_3609

22. 5'-Phosphoribosylformylglycinamide:L-glutamine amido-ligase, EC 6.3.5.3
   H2O + ATP + L-Glutamine + N-Formyl-GAR → L-Glutamate + H+ + ADP + Phosphate + 5'-Phosphoribosylformylglycinamidine  (cytosol)
   Genes: PCC7424_4321 and PCC7424_2250 and PCC7424_2249

23. 2-(Formamido)-N1-(5-phosphoribosyl)acetamidine cyclo-ligase, EC 6.3.3.1
   ATP + 5'-Phosphoribosylformylglycinamidine → H+ + ADP + Phosphate + AIR  (cytosol)
   Genes: PCC7424_5338

24. 5'-nucleotidase (IMP), EC 3.1.3.5
   H2O + IMP → H+ + Phosphate + Inosine  (cytosol)
   Genes: PCC7424_3593

25. IMP:NAD+ oxidoreductase, EC 1.1.1.205
   H2O + NAD + IMP → NADH + H+ + XMP  (cytosol)
   Genes: PCC7424_1873

26. Xanthosine-5'-phosphate:ammonia ligase (AMP-forming), EC 6.3.5.2
   NH3 + ATP + XMP → H+ + PPi + AMP + GMP  (cytosol)
   Genes: PCC7424_2880

27. Xanthosine-5'-phosphate:L-glutamine amido-ligase (AMP-forming), EC 6.3.5.2
   H2O + ATP + L-Glutamine + XMP → L-Glutamate + H+ + PPi + AMP + GMP  (cytosol)
   Genes: PCC7424_2880

28. 5'-nucleotidase (XMP), EC 3.1.3.5
   H2O + XMP → H+ + Phosphate + Xanthosine  (cytosol)
   Genes: PCC7424_3593

29. Xanthosine ribohydrolase, EC 3.2.2.1
   H2O + Xanthosine → D-Ribose + XAN  (cytosol)
   Genes: PCC7424_0624

30. IMP:L-aspartate ligase (GDP-forming), EC 6.3.4.4
   L-Aspartate + GTP + IMP → 2 H+ + Phosphate + GDP + Adenylosuccinate  (cytosol)
   Genes: PCC7424_4740

31. N6-(1,2-Dicarboxyethyl)AMP AMP-lyase, EC 4.3.2.2
   Adenylosuccinate ⇌ AMP + Fumarate  (cytosol)
   Genes: PCC7424_3743

32. 1-(5'-Phosphoribosyl)-5-amino-4-(N-succinocarboxamide)-imidazole, EC 4.3.2.2
   SAICAR ⇌ Fumarate + AICAR  (cytosol)
   Genes: PCC7424_3743

33. 5-formaminoimidazole-4-carboxamide-1-beta-D-ribofuranosyl, EC 6.3.4.-
   ATP + Formate + AICAR → ADP + Phosphate + FAICAR  (cytosol)
   Genes: PCC7424_2997

34. ATP:AMP phosphotransferase, EC 2.7.4.11
   ATP + dAMP ⇌ ADP + dADP  (cytosol)
   Genes: PCC7424_3722

35. ATP:nucleoside-diphosphate phosphatransferase, EC 2.7.4.6
   ATP + dADP ⇌ ADP + dATP  (cytosol)
   Genes: PCC7424_2870

36. 5'-nucleotidase (dAMP), EC 3.1.3.5
   H2O + dAMP → H+ + Phosphate + Deoxyadenosine  (cytosol)
   Genes: PCC7424_3593

37. Deoxyadenosine aminohydrolase, EC 3.5.4.4
   H2O + H+ + Deoxyadenosine → NH3 + Deoxyinosine  (cytosol)
   Genes: PCC7424_3819

38. ATP:nucleoside-diphosphate phosphatransferase, EC 2.7.4.6
   ATP + dIDP ⇌ ADP + dITP  (cytosol)
   Genes: PCC7424_2870

39. 1-(5-Phosphoribosyl)-5-amino-4-carboxyimidazole:L-aspartate ligase, EC 6.3.2.6
   L-Aspartate + ATP + 5'-Phosphoribosyl-4-carboxy-5-aminoimidazole ⇌ H+ + ADP + Phosphate + SAICAR  (cytosol)
   Genes: PCC7424_2609

40. Ribonucleotide reductase: ADP, EC 1.17.4.1
   ADP + trdrd → H2O + trdox + dADP  (cytosol)
   Genes: PCC7424_5337 and PCC7424_5334

41. Ribonucleotide reductase: GDP, EC 1.17.4.1
   GDP + trdrd → H2O + trdox + dGDP  (cytosol)
   Genes: PCC7424_5337 and PCC7424_5334

42. ATP:nucleoside-diphosphate phosphatransferase, EC 2.7.4.6
   ATP + dGDP ⇌ ADP + dGTP  (cytosol)
   Genes: PCC7424_2870

43. 2'-Deoxyguanosine 5'-triphosphate pyrophosphohydrolase, EC 3.6.1.19
   H2O + dGTP → H+ + PPi + dGMP  (cytosol)
   Genes: PCC7424_0531

44. 5'-nucleotidase (dGMP), EC 3.1.3.5
   H2O + dGMP → H+ + Phosphate + Deoxyguanosine  (cytosol)
   Genes: PCC7424_3593

45. ATP:(d)GMP phosphotransferase, EC 2.7.4.8
   ATP + dGMP ⇌ ADP + dGDP  (cytosol)
   Genes: PCC7424_3426

46. ADP:ATP adenylyltransferase, EC 2.7.7.53
   ATP + ADP → H+ + Phosphate + AppppA  (cytosol)
   Genes: PCC7424_1672

47. ATP pyrophosphohydrolase, EC 3.6.1.8
   H2O + ATP → H+ + PPi + AMP  (cytosol)
   Genes: PCC7424_0531

48. ATP phosphohydrolase (protein-secreting), EC 3.6.3.3
   H2O + ATP → H+ + ADP + Phosphate  (cytosol)
   Genes: PCC7424_0214 or PCC7424_0220 or PCC7424_3161 or PCC7424_3361 or PCC7424_3584 or PCC7424_4377

49. GTP pyrophosphate-lyase (cyclizing), EC 4.6.1.1
   GTP → PPi + cGMP  (cytosol)
   Genes: PCC7424_1406 or PCC7424_5405

50. ATP pyrophosphate-lyase (cyclizing), EC 4.6.1.1
   ATP → PPi + cAMP  (cytosol)
   Genes: PCC7424_1406 or PCC7424_5405

51. 1-(5-Phospho-D-ribosyl)-5-amino-4-imidazolecarboxylate carboxy-lyase, EC 4.1.1.21
   H+ + 5'-Phosphoribosyl-4-carboxy-5-aminoimidazole → CO2 + AIR  (cytosol)
   Genes: (PCC7424_2900) and (PCC7424_1116)

52. Urea amidohydrolase, EC 3.5.1.5
   H2O + 2 H+ + Urea → 2 NH3 + CO2  (cytosol)
   Genes: (PCC7424_4411) and (PCC7424_4412) and (PCC7424_4417)

53. ATP:adenylylsulfate 3'-phosphotransferase, EC 2.7.1.25
   ATP + APS → H+ + ADP + 3-phosphoadenylylsulfate  (cytosol)
   Genes: PCC7424_2826

54. ATP:sulfate adenylyltransferase, EC 2.7.7.4
   H+ + ATP + Sulfate → PPi + APS  (cytosol)
   Genes: PCC7424_0758 and PCC7424_3431

55. APS:ATP adenylyltransferase, EC 2.7.7.53
   ATP + APS → AppppA + Sulfate  (cytosol)
   Genes: PCC7424_1672

Genes: PCC7424_3722, PCC7424_3593, PCC7424_2613, PCC7424_2870, PCC7424_3426, PCC7424_0049, PCC7424_4829, PCC7424_0531, PCC7424_0076, PCC7424_5152, PCC7424_4318, PCC7424_3743, PCC7424_3609, PCC7424_1873, PCC7424_4740, PCC7424_2880, PCC7424_0624, PCC7424_3819, PCC7424_1983, PCC7424_5338, PCC7424_0478, PCC7424_4321, PCC7424_2250, PCC7424_2249, PCC7424_2609, PCC7424_5337, PCC7424_5334, PCC7424_1672, PCC7424_2826, PCC7424_0758, PCC7424_3431, PCC7424_1160, PCC7424_2997, PCC7424_0214, PCC7424_0220, PCC7424_3161, PCC7424_3361, PCC7424_3584, PCC7424_4377, PCC7424_1406, PCC7424_5405, PCC7424_2900, PCC7424_1116, PCC7424_4411, PCC7424_4412, PCC7424_4417

Subsystem: Purine metabolism